Reaction: 3-Bromo-4,5-dihydroxybenzoate + NADPH + Bromide + Oxygen + 2 H+ <=> 3,5-Dibromobenzene-1,2-diol + NADP+ + CO2 + 2 H2O
KEGG reaction R12020

Equation:
3-Bromo-4,5-dihydroxybenzoate + NADPH + Bromide + Oxygen + 2 H+ <=> 3,5-Dibromobenzene-1,2-diol + NADP+ + CO2 + 2 H2O

Compounds:
* H2O (C00001, H2O)
* NADPH (C00005, C21H30N7O17P3)
* NADP+ (C00006, C21H29N7O17P3)
* Oxygen (C00007, O2)
* CO2 (C00011, CO2)
* H+ (C00080, H)
* Bromide (C01324, Br)
* 3,5-Dibromobenzene-1,2-diol (C21852, C6H4Br2O2)
* 3-Bromo-4,5-dihydroxybenzoate (C21853, C7H5BrO4)

Enzymes:
* 4-hydroxybenzoate brominase (decarboxylating) (EC 1.14.19.55)

Comment:
* the second step of two-step reaction (see R12018, R12019+R12020)

Cross-references:
* RHEA: 56379
